MNXR196142: R08458

Reaction: Tubocurarine (MNXM1367538) = (R)-N-methylcoclaurine (MNXM6558) + (S)-N-methylcoclaurine (MNXM934)
Not balanced or not checked.
Compounds:
- Tubocurarine (MNXM1367538; seedM:cpd04717), C37H42N2O6, charge 2, SMILES COC1=CC2=C3C=C1OC1=CC(=CC=C1O)C[C@@H]1C4=C(C=C(OC)C(O)=C4OC4=CC=C(C=C4)C[C@H]3[NH+](C)CC2)CC[N+]1(C)C
- (R)-N-methylcoclaurine (MNXM6558; chebi:57755), C18H22NO3, charge 1, SMILES COC1=CC2=C(C=C1O)[C@@H](CC1=CC=C(O)C=C1)[NH+](C)CC2
- (S)-N-methylcoclaurine (MNXM934; chebi:57993), C18H22NO3, charge 1, SMILES COC1=CC2=C(C=C1O)[C@H](CC1=CC=C(O)C=C1)[NH+](C)CC2

The same reaction in each source database:
- ModelSEED rxn12104 (R08458): (S)-N-Methylcoclaurine + (R)-N-Methylcoclaurine = Tubocurarine
